Equation: geranylgeranyl diphosphate + H2O = cyclooctat-9-en-7-ol + diphosphate
Left side:
- geranylgeranyl diphosphate [geranylgeranyl diphosphate(3−)]: CHEBI:57533; formula C20H33O7P2, charge -3; SMILES CC(C)=CCCC(C)=CCCC(C)=CCCC(C)=CCOP(=O)([O-])OP(=O)([O-])[O-]
- H2O [water]: CHEBI:15377; formula H2O, charge 0; SMILES O
Right side:
- cyclooctat-9-en-7-ol: CHEBI:78352; formula C20H34O, charge 0; SMILES CC(C)[C@H]1CC[C@]2(C)C[C@@H]3[C@H](C)CC[C@H]3[C@@](C)(O)C/C=C/12
- diphosphate [diphosphate(3−)]: CHEBI:33019; formula HO7P2, charge -3; SMILES O=P([O-])([O-])OP(=O)([O-])O
Reaction SMILES (left to right): CC(C)=CCCC(C)=CCCC(C)=CCCC(C)=CCOP(=O)([O-])OP(=O)([O-])[O-].[H]O[H]>>[H][C@]12C[C@@]3(C)CC[C@H](C(C)C)/C3=C/C[C@](C)(O)[C@]1([H])CC[C@@]2([H])C.O=P([O-])([O-])OP(=O)([O-])O
Status: approved, chemically balanced.

Enzymes curated in Swiss-Prot (1 proteins, 1 organisms):
- Streptomyces melanosporofaciens: CotB2 (C9K1X5; experimental; PMID:19635410, PMID:24914964)

Literature: PMID:19635410

Enzyme classification: EC 4.2.3.146, cyclooctat-9-en-7-ol synthase
Cross-references: MetaCyc RXN-15429; KEGG R10763
Rhea entry RHEA:41628.
